GDP-6-deoxy-D-talose biosynthesis (MetaCyc pathway)

4 reactions in ModelSEED biochemistry, ordered through shared intermediates.

1. GDP-mannose => H2O + GDP-4-dehydro-D-rhamnose
  GDP-mannose 4,6-hydro-lyase (GDP-4-dehydro-6-deoxy-D-mannose-forming), rxn00642; EC 4.2.1.47
2. NAD + GDP-6-deoxy-D-talose <=> NADH + H+ + GDP-4-dehydro-D-rhamnose
  GDP-6-deoxy-D-talose:NAD+ 4-oxidoreductase, rxn02437; EC 1.1.1.135
3. NADP + GDP-6-deoxy-D-talose <=> NADPH + H+ + GDP-4-dehydro-D-rhamnose
  GDP-6-deoxy-D-talose:NADP+ 4-oxidoreductase, rxn02439; EC 1.1.1.135
4. GDP-6-deoxy-D-talose + NAD-P-OR-NOP <=> H+ + GDP-4-dehydro-D-rhamnose + NADH-P-OR-NOP
  GDP-6-deoxy-D-talose 4-dehydrogenase, rxn19768; EC 1.1.1.135, 1.1.1.187

Classes: GDP-sugar Biosynthesis; Sugar Nucleotide Biosynthesis; Sugar Biosynthesis; Carbohydrate Biosynthesis

Contained in: superpathway of GDP-mannose-derived O-antigen building blocks biosynthesis